Pathway figure: Schematic diagram
Paper: Inhibition of the interaction between Hippo/YAP and Akt signaling with ursolic acid and 3′3-diindolylmethane suppresses esophageal cancer tumorigenesis. Ruo Yu Meng, et al. Korean J Physiol Pharmacol. 2023 Sep 1;27(5):664816. PMC10466072, F9
Possible Homo sapiens genes, matched automatically to the figure's text: CDH1, CDK4, RASSF1, PTEN, MST1, SAV1, LATS2, LATS1, CDK6

Caption: Ursolic acid (UA) plus 3,3’-diindolylmethane (DIM) combination treatment can induce apoptosis by promoting cleaved-PARP and caspase-9, increasing the G1 phase by upregulating CDK4, CDK6, and Cyclin D1 protein expression, and inhibiting migration by regulating E-cadherin, MMP-9, and MMP-13 in esophageal squamous cell carcinoma (ESCC). UA plus DIM combination treatment lowered p-Akt and p-Gsk-3β expression in ESCC. UA plus DIM combination activated the Hippo signaling pathway leading to the inhibition of YAP de-phosphorylation and nuclear translocation and suppression of its downstream gene CTGF further restrained cell growth in ESCC. UA and DIM combination treatment induced the Hippo pathway activation by inhibiting the PI3K/Akt pathway in ESCC. UA plus DIM combination treatment can induce YAP inhibition by conversely inhibiting the PI3K/Akt pathway through up-regulated PTEN. UA plus DIM stimulated a feedback loop between the PI3K/Akt signaling pathway and Hippo signaling pathways in ESCC.
